Candidate Homo sapiens genes, from OCR of the figure and alias matching: IGF2, IGF1, PTEN, PDK1, VAMP2, TSC2, TSC1, BAD, PDE3B, MTOR, EIF4E

Caption: IGFs/PI3K/Akt signaling pathway analysis using Ingenuity Molecule Activity Predictor (MAP). MAP predicts the upstream and downstream effects of the mapped genes on IGFs/PI3K/Akt signaling pathway and hypothesizes the overall states of this pathway. Red and green symbols indicate genes up- and down-regulated in high-FE chickens, respectively. Orange and blue nodes indicate genes predicted to be activated or inhibited in the high-FE chickens, respectively. The color intensity is proportional to the degree of fold change. Edges between the nodes are colored orange when leading to the activation of downstream genes, blue when inhibiting downstream genes. Yellow edges indicate that the states of downstream genes are inconsistent with the prediction based on previous findings.
Paper: Messenger RNA sequencing and pathway analysis provide novel insights into the biological basis of chickens’ feed efficiency. Nan Zhou, et al. BMC Genomics. 2015;16(1):195. PMC4414306, F5
Pathway figure: IGFs/PI3K/Akt signaling pathway analysis using Ingenuity Molecule Activity Predictor (MAP)
